# FMR1
Organism: Homo sapiens

Complexes listed under this subunit:
1. FMR1-FXR2 RNA-binding complex: FXR2, FMR1 [ComplexPortal; PMID 30765518, 7489725, 14755292, 17850748, 32878499]
2. FMR1 RNA-binding homodimer: FMR1 x2 [ComplexPortal, PDB; PMID 14755292, 17850748, 32878499, 30765518; PDB:4qw2, PDB:5de8, PDB:5de5, PDB:2qnd, PDB:5dea, PDB:2QND, PDB:4ova, PDB:4qvz]